Organism: Shewanella amazonensis (strain ATCC BAA-1098 / SB2B)

Member: Bifunctional protein GlmU, gene glmU (Sama_3642), UniProt A1SBT8, EC 2.7.7.23, 2.3.1.157
  alpha-D-glucosamine 1-phosphate + acetyl-CoA = N-acetyl-alpha-D-glucosamine 1-phosphate + CoA + H(+) [RHEA:13725]
  N-acetyl-alpha-D-glucosamine 1-phosphate + UTP + H(+) = UDP-N-acetyl-alpha-D-glucosamine + diphosphate [RHEA:13509]
  Cofactors: Mg(2+)
  Location: Cytoplasm
  Evidence for the pathway: by sequence model
Member: Lipid-A-disaccharide synthase, gene lpxB (Sama_1152), UniProt A1S4Q3, EC 2.4.1.182
  a lipid X + a UDP-2-N,3-O-bis[(3R)-3-hydroxyacyl]-alpha-D-glucosamine = a lipid A disaccharide + UDP + H(+) [RHEA:67828]
  Evidence for the pathway: by sequence model

Pathway: LPS lipid A biosynthesis (bacterial outer membrane biogenesis) in Shewanella amazonensis (strain ATCC BAA-1098 / SB2B).
